Automatic matches of the figure's words to Homo sapiens gene names (unchecked): CD28, CD80, GZMB, IL2
Automatic matches of the figure's words to Mus musculus gene names (unchecked): Cd28, Cd80, Gzmb, Il2

Caption: Most tumor-specific CD8+ T cells in the TME are exhausted with upregulation of several co-inhibitory molecules, such as TIM3, contributing to the ineffectiveness of immunotherapies. There is a critical need to reactivate these exhausted T cells. We developed a bispecific dendritic cell-T cell engager (BiDT)-the anti-TIM3-IFNα fusion protein (TIM3-IFNα). This reagent simultaneously targets the TIM3 on exhausted TILs, binding to IFNAR on DCs, which activates DCs via IFNα and promotes robust DC/T cell crosstalk within the TME. BiDT reactivated TIM3+ TILs, especially the TIM3+ tumor-specific, ultimately enhancing their antitumor activity. Mechanically, BiDT allows DC to reactivate T cells by enhancing the IL-2 signal pathway of TILs through not only first signal but also CD80/86-CD28 co-stimulation, leading to reactivating TILs to subsequently increase production of other cytokines, especially IFN-γ. Furthermore, dead tumor cells killed by TILs in the TME also provide tumor-associated antigen for DCs. Type I IFN educated those DCs to further enhance the antigen presentation
Paper: Reactivating exhausted tumor-infiltrating T cells by a bispecific DC-T cell engager in mice. Xuhao Zhang, et al. Nat Commun. 2026;17(NA). PMC13144721, F8
Pathway figure: Hypothesized working model
